lolitrem B biosynthesis

Organisms with evidence: Epichloe festucae, Tolypocladium album
Source: MetaCyc
The source copy stores no step order; order and directions below are inferred from shared metabolites.

Reactions in order:
1. paspaline + oxygen + a reduced [NADPH-hemoprotein reductase] => terpendole E + an oxidized [NADPH-hemoprotein reductase] + H2O (EC 1.14.14.-; RXN-15735)
   enzyme: paspaline 11-monooxygenase [Epichloe festucae], encoded by LtmQ (J7FJG9)
   enzyme: terpendole E synthase [Tolypocladium album], encoded by terQ (M1VNH2)
2. terpendole E + a reduced [NADPH-hemoprotein reductase] + oxygen => terpendole F + an oxidized [NADPH-hemoprotein reductase] + H2O (RXN-15955)
   enzyme: terpendole G monooxygenase [Epichloe festucae], encoded by LtmP (J7FIJ3)
3. terpendole F + a reduced [NADPH-hemoprotein reductase] + oxygen => terpendole G + an oxidized [NADPH-hemoprotein reductase] + 2 H2O (RXN-15956)
   enzyme: terpendole F oxidase [Epichloe festucae], encoded by LtmP (J7FIJ3)
4. terpendole G + a reduced [NADPH-hemoprotein reductase] + oxygen => terpendole B + an oxidized [NADPH-hemoprotein reductase] + formate + H2O + H+ (RXN-15957)
   enzyme: terpendole G monooxygenase [Epichloe festucae], encoded by LtmP (J7FIJ3)
5. terpendole B + 2 reduced [NADPH-hemoprotein reductase] + 2 oxygen => terpendole I + 2 oxidized [NADPH-hemoprotein reductase] + 2 H2O (EC 1.14.14.-; RXN-15958)
   enzyme: terpendole B monooxygenase [Epichloe festucae], encoded by LtmQ (J7FJG9)
6. terpendole I + prenyl diphosphate => terpendole J + diphosphate (EC 2.5.1.-; RXN-15961)
   enzyme: terpendole I O-prenyltransferase [Epichloe festucae], encoded by LtmF (J7FIP6)
7. terpendole J + a reduced [NADPH-hemoprotein reductase] + oxygen => terpendole C + an oxidized [NADPH-hemoprotein reductase] + 2 H2O (EC 1.14.19.-; RXN-15965)
   enzyme: terpendole J oxidase [Epichloe festucae], encoded by LtmK (Q56RZ1)
8. terpendole C + 2 prenyl diphosphate => 20,21-diprenylterpendole C + 2 diphosphate (EC 2.5.1.-; RXN-15966)
   enzyme: terpendole C diprenylase [Epichloe festucae], encoded by LtmE (J7FK02)
9. 20,21-diprenylterpendole C + 3 reduced [NADPH-hemoprotein reductase] + 3 oxygen => lolitrem B + 3 oxidized [NADPH-hemoprotein reductase] + 4 H2O (EC 1.14.14.-; RXN-15967)
   enzyme: 20,21-diprenylterpendole C monooxygenase [Epichloe festucae], encoded by LtmJ (J7FIX5)
10. terpendole J + 2 prenyl diphosphate => 20,21-diprenylterpendole J + 2 diphosphate (EC 2.5.1.-; RXN-15962)
   enzyme: terpendole J diprenyltransferase [Epichloe festucae], encoded by LtmE (J7FK02)
   follows step 6
11. 20,21-diprenylterpendole J + 3 reduced [NADPH-hemoprotein reductase] + 3 oxygen => lolitrem E + 3 oxidized [NADPH-hemoprotein reductase] + 4 H2O (EC 1.14.14.-; RXN-15963)
   enzyme: 20,21-diprenylterpendole J monooxygenase [Epichloe festucae], encoded by LtmJ (J7FIX5)
12. terpendole I + 2 prenyl diphosphate => 20,21-diprenylterpendole I + 2 diphosphate (EC 2.5.1.-; RXN-15959)
   enzyme: terpendole I diprenyltransferase [Epichloe festucae], encoded by LtmE (J7FK02)
   follows step 5
13. 20,21-diprenylterpendole I + 3 reduced [NADPH-hemoprotein reductase] + 3 oxygen => lolitriol + 3 oxidized [NADPH-hemoprotein reductase] + 4 H2O (EC 1.14.14.-; RXN-15960)
   enzyme: 20,21-diprenylterpendole I monooxygenase [Epichloe festucae], encoded by LtmJ (J7FIX5)
14. lolitriol + prenyl diphosphate => lolitrem E + diphosphate (EC 2.5.1.-; RXN-15964)
   enzyme: lolitrol O-prenyltransferase [Epichloe festucae], encoded by LtmF (J7FIP6)
15. lolitrem E + a reduced [NADPH-hemoprotein reductase] + oxygen => lolitrem B + an oxidized [NADPH-hemoprotein reductase] + 2 H2O (EC 1.14.19.-; RXN-15968)
   enzyme: lolitrem E monooxygenase [Epichloe festucae], encoded by LtmK (Q56RZ1)
   follows step 11

Genes (7): LtmQ, terQ, LtmP, LtmF, LtmK, LtmE, LtmJ

Identifier: PWY-7572
Pathway class: Diterpenoid Biosynthesis
Expected taxonomic range: Fungi
